MNXR149730: reaction in the MetaNetX namespace

Reaction: Rifamycin Z = Demethyl-desacetyl-rifamycin S
Not balanced or not checked.

The same reaction in each source database:
- KEGG R06995: Rifamycin Z <=> Demethyl-desacetyl-rifamycin S
